Caption: Metabolic pathway of GABA synthesis and degradation. ↑ TCA cycle, ↑ GABA shunt, ↑ PA pathway, and ↑ Degradation of GABA to GHB. Adapted from [155]
Paper: Advances in Biotechnological GABA Production: Exploring Microbial Diversity, Novel Food Substrates, and Emerging Market Opportunities. Fabian Hernandez-Tenorio, et al. Int J Mol Sci. 2026 Jan;27(1). PMC12785757, F6
Pathway figure: Metabolic pathway of GABA synthesis and degradation
